Dendritic structural plasticity and neuropsychiatric disease
Dendritic structural plasticity and neuropsychiatric disease. Marc P. Forrest, et al. Nat Rev Neurosci. 2018 Mar 16;19(4):215-234. PMC6442683, F3

a |Schematic illustration of a systems biology approach for identifying novel genes likely to affect spine plasticity in neuropsychiatric disorders. Exome sequencing studies of de novo variants are particularly useful for uncovering genetic risk networks involved in different disorders. Although many genes discovered in exome sequencing studies are individually nonsignificant, as a whole, they can reveal a mutational spectrum for each disorder and provide clues for the underlying pathways and networks involved in pathogenesis. In particular, genes with de novo mutations for which the protein products localize to the postsynaptic density (PSD) are excellent candidates for future studies on the dysfunctional pathways altering structural plasticity in neuropsychiatric disorders. To highlight such genes, de novo mutations affecting protein coding for each disorder were intersected with proteins present in the human PSD proteome (a proxy for the dendritic spine). The number of genes in each overlap is indicated (top panels). All of the de novo data were obtained from denovo-db (see ‘’) accessed on 21 September 2017. Additional studies for schizophrenia– that were not in the denovo-db were obtained from supplementary data compiled in REF. Only de novo variants affecting protein-coding regions or splice sites were included (that is, missense, frameshift and splice site mutations, altered stop codons, altered start codons, insertions and deletions). Human PSD proteome data were obtained from REF. . Gene ontologies (GOs) were then used to classify PSD-associated mutations into biological processes relevant to spine structure and function. To do so, GO categories from each data set were defined in DAVID (see ‘’) v6.8, accessed on 11 November 2017, using the functional annotation chart. Homo sapiens was used as a background, and the ‘biological process’ ontology (GOTERM_BP_FAT) was used to annotate gene lists. The following ontologies were used to cluster genes into functional pathways: cell adhesion (GO:0007155-cell adhesion), GluR signalling (GO:0007215-glutamate signalling pathway), calcium (GO:0006816-calcium ion transport) and GTPase (G00043087-regulation of GTPase activity). This analysis shows that the de novo mutations affecting PSD proteins cluster into distinct biological pathways to varying degrees, providing an overview of the contribution of each pathway to each disorder (bottom panels). The percentage of genes in each GO category is depicted on the y-axis. Exome sequencing data for bipolar disorder are currently insufficient to classify mutations into categories. b | Illustration of a dendritic spine containing different functional groups of neuropsychiatric-disorder-associated risk factors () that regulate spine structure. Functional groups are colour coded. ANK3, ankyrin 3; ARHGEF9, Rho guanine nucleotide exchange factor 9; ASD, autism spectrum disorder; CACNA1C, voltage-gated calcium channel subunit-α1Cav1.2; CACNG2, voltage-dependent calcium channel-γ2 subunit; CACNB4, calcium channel voltage-dependent subunit-β4; CAMK2A/B, calcium/calmodulin-dependent protein kinase type II subunit-α/β; CASK, calcium/calmodulin-dependent serine protein kinase; CNTNAP2, contactin-associated protein-like 2; DLG4, disks large homologue 4; DLGAP1, disks large-associated protein 1; GRIA1/2, glutamate receptor ionotropic, AMPA1/2; GRIN2A/B, glutamate receptor ionotropic NMDA2A/B; KALRN, kalirin; NF1, neurofibromin 1; NLGN3, neuroligin 3; NRXN1, neurexin 1; PRRT2, proline-rich transmembrane protein 2; RAC1, RAS-related C3 botulinum toxin substrate 1; SHANK3, SH3 and multiple ankyrin repeat domains protein 3; SYNGAP1, RAS/RAP GTPase-activating protein SynGAP 1; TRIO, triple functional domain protein.

Possible Homo sapiens genes, matched automatically to the figure's text: PSD, NRXN1, CACNA1C, NLGN3, CACNG2, CNTNAP2, GRIA1, CASK, ANK3, CACNB4, DLG4, PRRT2, GRIN2A, DLGAP1, SHANK3, SYNGAP1, CAMK2A, CAMK2B, NF1, ARHGEF6, TRIO, RAC1, KALRN
